betanin
Rattus norvegicus, Comparative Toxicogenomics Database, MeSH C020228

Interactions in context:
- betanin inhibits the reaction [Cytarabine results in increased activity of ACHE protein] (PMID 36419121)
- 6-chloro-2,3,4,9-tetrahydro-1H-carbazole-1-carboxamide inhibits the reaction [betanin inhibits the reaction [Cisplatin results in increased expression of BAX protein]] (PMID 33661552)
- betanin inhibits the reaction [Cisplatin results in increased expression of BAX protein] (PMID 33661552)
- betanin inhibits the reaction [Cytarabine results in increased activity of BCHE protein] (PMID 36419121)
- 6-chloro-2,3,4,9-tetrahydro-1H-carbazole-1-carboxamide inhibits the reaction [betanin inhibits the reaction [Cisplatin results in decreased expression of BCL2 protein]] (PMID 33661552)
- betanin inhibits the reaction [Cisplatin results in decreased expression of BCL2 protein] (PMID 33661552)
- betanin inhibits the reaction [Paraquat results in decreased activity of CAT protein] (PMID 24799198)
- betanin inhibits the reaction [Fructose results in increased expression of CCN2 protein] (PMID 25559852)
- betanin inhibits the reaction [Paraquat results in increased expression of CYP3A2 mRNA] (PMID 24799198)
- 6-chloro-2,3,4,9-tetrahydro-1H-carbazole-1-carboxamide inhibits the reaction [betanin inhibits the reaction [Cisplatin results in decreased expression of GCLM mRNA]] (PMID 33661552)
- betanin inhibits the reaction [Cisplatin results in decreased expression of GCLM mRNA] (PMID 33661552)
- 6-chloro-2,3,4,9-tetrahydro-1H-carbazole-1-carboxamide inhibits the reaction [betanin inhibits the reaction [Cisplatin results in increased expression of GPT protein]] (PMID 33661552)
- betanin inhibits the reaction [Cisplatin results in increased expression of GPT protein] (PMID 33661552)
- betanin inhibits the reaction [Fructose results in increased expression of INS1 protein] (PMID 25559852)
- betanin inhibits the reaction [Cisplatin results in increased expression of MIR34A mRNA] (PMID 33661552)
- 6-chloro-2,3,4,9-tetrahydro-1H-carbazole-1-carboxamide inhibits the reaction [betanin inhibits the reaction [Cisplatin results in decreased expression of and affects the localization of NFE2L2 protein]] (PMID 33661552)
- betanin inhibits the reaction [Cisplatin results in decreased expression of and affects the localization of NFE2L2 protein] (PMID 33661552)
- 6-chloro-2,3,4,9-tetrahydro-1H-carbazole-1-carboxamide inhibits the reaction [betanin inhibits the reaction [Cisplatin results in decreased expression of PPARGC1A mRNA]] (PMID 33661552)
- 6-chloro-2,3,4,9-tetrahydro-1H-carbazole-1-carboxamide inhibits the reaction [betanin inhibits the reaction [Cisplatin results in increased acetylation of PPARGC1A protein]] (PMID 33661552)
- betanin inhibits the reaction [Cisplatin results in decreased expression of PPARGC1A mRNA] (PMID 33661552)
- betanin inhibits the reaction [Cisplatin results in increased acetylation of PPARGC1A protein] (PMID 33661552)
- 6-chloro-2,3,4,9-tetrahydro-1H-carbazole-1-carboxamide inhibits the reaction [betanin inhibits the reaction [Cisplatin results in decreased activity of SIRT1 protein]] (PMID 33661552)
- 6-chloro-2,3,4,9-tetrahydro-1H-carbazole-1-carboxamide inhibits the reaction [betanin inhibits the reaction [Cisplatin results in decreased expression of SIRT1 mRNA]] (PMID 33661552)
- betanin inhibits the reaction [Cisplatin results in decreased activity of SIRT1 protein] (PMID 33661552)
- betanin inhibits the reaction [Cisplatin results in decreased expression of SIRT1 mRNA] (PMID 33661552)
- betanin inhibits the reaction [Fructose results in increased expression of TGFB1 protein] (PMID 25559852)

Effects on cell and tissue processes:
- betanin inhibits the reaction [Doxorubicin results in decreased cellular metabolic process], in Myocytes, Cardiac, Cells, Cultured (PMID 34105389)
- 6-chloro-2,3,4,9-tetrahydro-1H-carbazole-1-carboxamide inhibits the reaction [betanin inhibits the reaction [Cisplatin results in increased collagen fibril organization]], in Liver (PMID 33661552)
- betanin inhibits the reaction [Cisplatin results in increased collagen fibril organization], in Liver (PMID 33661552)
- betanin inhibits the reaction [[Doxorubicin results in increased detection of oxidative stress] which results in increased secretion of Malondialdehyde], in Myocytes, Cardiac, Cells, Cultured (PMID 34105389)
- betanin inhibits the reaction [[Doxorubicin affects glutathione metabolic process] which results in decreased abundance of Glutathione], in Myocytes, Cardiac, Cells, Cultured (PMID 34105389)
- betanin inhibits the reaction [[Doxorubicin affects glutathione metabolic process] which results in increased abundance of Glutathione Disulfide], in Myocytes, Cardiac, Cells, Cultured (PMID 34105389)
- 6-chloro-2,3,4,9-tetrahydro-1H-carbazole-1-carboxamide inhibits the reaction [betanin inhibits the reaction [Cisplatin results in increased inflammatory response]], in Liver (PMID 33661552)
- betanin inhibits the reaction [Cisplatin results in increased inflammatory response], in Liver (PMID 33661552)
- betanin inhibits the reaction [[Doxorubicin results in increased lipid oxidation] which results in increased secretion of Malondialdehyde], in Myocytes, Cardiac, Cells, Cultured (PMID 34105389)
- betanin inhibits the reaction [[Doxorubicin affects lysosomal membrane organization] which affects lysosomal transport], in Myocytes, Cardiac, Cells, Cultured, Lysosomes (PMID 34105389)
- betanin inhibits the reaction [Doxorubicin results in decreased mitochondrion organization], in Myocytes, Cardiac, Cells, Cultured, Mitochondria (PMID 34105389)
- [6-chloro-2,3,4,9-tetrahydro-1H-carbazole-1-carboxamide co-treated with betanin] inhibits the reaction [Cisplatin results in increased necrotic cell death], in Hepatocytes (PMID 33661552)
- betanin inhibits the reaction [[Doxorubicin results in increased reactive oxygen species metabolic process] which results in increased abundance of Reactive Oxygen Species], in Myocytes, Cardiac, Cells, Cultured, Intracellular Space (PMID 34105389)
- betanin inhibits the reaction [Doxorubicin affects regulation of mitochondrial membrane permeability], in Myocytes, Cardiac, Cells, Cultured, Mitochondria (PMID 34105389)
- betanin inhibits the reaction [Paraquat affects regulation of mitochondrial membrane permeability involved in apoptotic process], in Liver (PMID 24799198)
- betanin inhibits the reaction [Doxorubicin results in decreased succinate dehydrogenase (ubiquinone) activity], in Myocytes, Cardiac, Mitochondria (PMID 34105389)
